Organism: Homo sapiens
Source: DisGeNet, disease

Members (3):
ITPR3, PSMB9, SLC39A4

Category: Gianotti-Crosti Syndrome